Activation of Angiogenic cytokines
Key event 2169, AOP-Wiki

Level of organisation: Cellular
Upstream events: Activation of PPAR
Downstream events: increased，Vascular endothelial dysfunction

Part of:
- Demethylation of PPAR promotor leading to vascular disrupting effects (AOP 510, as key event)